atg4da (ZFIN:ZDB-GENE-041111-102)
Organism: Danio rerio
Type: Gene Ontology causal activity model

Annotated activities:
- atg4da acts causally upstream of or within cerebellar neuron development [PMID 25875846]
- atg4da acts causally upstream of or within cerebellar Purkinje cell differentiation [PMID 25875846]